Pathway figure: Nephronophthisis-Pathobiology and Molecular Pathogenesis of a Rare Kidney Genetic Disease
Paper: Nephronophthisis-Pathobiology and Molecular Pathogenesis of a Rare Kidney Genetic Disease. Shabarni Gupta, et al. Genes (Basel). 2021 Nov;12(11):1762. PMC8623546, F11
Text mining of the figure suggests these Homo sapiens genes: NEK8, ATRIP, ATR, RAD51

Caption: Role of NIMA related kinase 8 (Nek8) in the DNA Damage Response (DDR): ATR mediates one of the DDR pathways. Aberrations in ciliary protein Nek8 directly controls the activity of cyclin A kinase. Nek8 facilitates Rad51 foci formation and replication fork protection upon DNA damage, thereby protecting the kidney from DNA damage related injury and hypoxia. It also indirectly regulates the Ataxia Telangiectasia And Rad3-Related Protein (ATR)- Checkpoint Kinase 1 (Chk1) pathway, thus, having an overarching role in limiting DNA damage in response to replication stress (Modified and redrawn using BioRender.com [,]).
